Organism: Streptococcus gordonii (strain Challis / ATCC 35105 / BCRC 15272 / CH1 / DL1 / V288)

Sub-pathway: (S)-lactate from pyruvate
Step 1 of 1: L-lactate dehydrogenase, gene ldh (SGO_1232), UniProt A8AXK9, EC 1.1.1.27
  (S)-lactate + NAD(+) = pyruvate + NADH + H(+) [RHEA:23444]
  Regulation: Allosterically activated by fructose 1,6-bisphosphate (FBP).
  Location: Cytoplasm
  Function: Catalyzes the conversion of lactate to pyruvate.
  Evidence for the pathway: by sequence model

Pathway: pyruvate fermentation to lactate (fermentation) in Streptococcus gordonii (strain Challis / ATCC 35105 / BCRC 15272 / CH1 / DL1 / V288).
